Text mining of the figure suggests these Homo sapiens genes: MYD88, TRAF6, NLRP3

Caption: Cellular and molecular mechanisms underlying MSU crystal–induced inflammation during the acute flare of gouty arthritis: The figure illustrates how MSU crystals activate immune cells through multiple pathways to trigger an inflammatory storm. Neutrophils, monocytes, and T-cell subsets (such as Th17 and Tregs) recognize MSU crystals and initiate large-scale immune responses, including the formation of NETs and the release of pro-inflammatory cytokines. MSU crystals also activate the complement system and exacerbate local tissue damage through necrotic cell death pathways. In addition, MSU crystals promote the assembly of the NLRP3 inflammasome, leading to activation of caspase-1, which cleaves the precursor pro-inflammatory cytokines pro–IL-1β and pro–IL-18 into their bioactive forms, IL-1β and IL-18, for extracellular release. Moreover, ROS modulate activation of the MyD88/NF-κB signaling pathway to enhance pro-inflammatory gene transcription and influence Nrf2-mediated antioxidant responses. Collectively, these pathological processes form a self-amplifying inflammatory loop that ultimately gives rise to the clinical manifestations of acute gout
Paper: Spatiotemporal immune gradients in gout: immune response–driven activation of the NLRP3–IL-1β axis and its transition to trained immunity. Kang Wang, et al. Front Immunol. 2026 Feb 27;17(NA). PMC12982045, F2
Pathway figure: Cellular and molecular mechanisms underlying MSU crystal–induced inflammation during the acute flare of gouty arthritis: The figure illustrates how MSU crystals activate immune cells through multiple pathways to trigger an inflammatory storm
